CellML model, repository ModelEngineering/ExplorerSB: Differential Feedback Regulation of the MAPK Cascade Underlies the Quantitative Differences in EGF and NGF Signalling in PC12 Cells

Publication: PMID 11024454

This is the initial translation of the model into CellML. Concentrations have no dimensions in order to balance units. The percentage activation variables used to produce the graphs in the paper have not yet been added to this model. The model can therefore run in Opencell and COR but does not reproduce the figures in the paper.
ABSTRACT: Although epidermal growth factor (EGF) induces transient activation of Ras and the mitogen-activated protein kinase (MAPK) cascade in PC12 cells, whereas nerve growth factor (NGF) stimulates sustained activation, the basis for these contrasting responses is not known. We have developed a computer simulation of EGF-induced MAPK cascade activation, which provides quantitative evidence that feedback inhibition of the MAPK cascade is the most important factor in determining the duration of cascade activation. Hence, we propose that the observed quantitative differences in EGF and NGF signalling can be accounted for by differential feedback regulation of the MAPK cascade.
The complete original paper reference is cited below:
Differential feedback regulation of the MAPK cascade underlies the quantitative differences in EGF and NGF signalling in PC12 cells, Frances A. Brightman, David A. Fell, 2000,Federation of European Biochemical Societies Letters, 482(3), 169-174. PubMed ID: 11024454

Component Rs
  values: Rs = 11100
  d(Rs)/dtime = v3 - v1
Component RL
  values: RL = 0
  d(RL)/dtime = v1 - v2 - v4
Component Ri
  values: Ri = 3900
  d(Ri)/dtime = v2 + v3 + v6
Component L
  values: L = 1e-07
  d(L)/dtime = -v1
Component R2L2
  values: R2L2 = 0
  d(R2L2)/dtime = v4 - v5 - v7
Component R2_CPP
  values: R2_CPP = 0
  d(R2_CPP)/dtime = v7 - v8
Component Li
  values: Li = 0
  d(Li)/dtime = v2 + v6
Component R2i
  values: R2i = 0
  d(R2i)/dtime = v5 + v8 - v6
Component Shc
  values: Shc = 30000
  d(Shc)/dtime = v10 - v9
Component ShcP
  values: ShcP = 0
  d(ShcP)/dtime = v27 - v10 - v11
Component ShcGS
  values: ShcGS = 0
  d(ShcGS)/dtime = v13 + v11 - v27 - v12
Component GS
  values: GS = 20000
  d(GS)/dtime = v28 - v11
Component GSP
  values: GSP = 0
  d(GSP)/dtime = v27 - v28
Component RasGDP
  values: RasGDP = 19800
  d(RasGDP)/dtime = v15 - v12
Component Ras_ShcGS
  values: Ras_ShcGS = 0
  d(Ras_ShcGS)/dtime = v12 - v13
Component RasGTP
  values: RasGTP = 200
  d(RasGTP)/dtime = v13 + v17 - v14 - v16
Component GAP
  values: GAP = 15000
  d(GAP)/dtime = v15 - v14
Component Ras_GAP
  values: Ras_GAP = 0
  d(Ras_GAP)/dtime = v14 - v15
Component Raf
  values: Raf = 10000
  d(Raf)/dtime = v18 - v16
Component Ras_Raf
  values: Ras_Raf = 0
  d(Ras_Raf)/dtime = v16 - v17
Component Rafa
  values: Rafa = 0
  d(Rafa)/dtime = v17 - v19 - v21 - v18
Component MEK
  values: MEK = 360000
  d(MEK)/dtime = v20 - v19
Component MEKP
  values: MEKP = 0
  d(MEKP)/dtime = v19 + v22 - v20 - v21
Component MEKPP
  values: MEKPP = 0
  d(MEKPP)/dtime = v21 - v22
Component ERK
  values: ERK = 750000
  d(ERK)/dtime = v24 - v23
Component ERKP
  values: ERKP = 0
  d(ERKP)/dtime = v23 + v26 - v24 - v25
Component ERKPP
  values: ERKPP = 0
  d(ERKPP)/dtime = v25 - v26
Component t
  values: t = 0
  d(t)/dtime = v29
Component X
  values: X = 0
  d(X)/dtime = v30
Component v1
  values: k1 = 3.8421e+08 first order rate constant, kn1 = 0.73 first order rate constant
  v1 = k1 * Rs * L - kn1 * RL
Component v2
  values: DT = 6.5, E = 0.12, k2 = 0.7 first order rate constant, f = 0.2
  v2 = f * k2 * (E + (1 - E) * (1 - exp(-(t / DT)^3))) * RL
Component v3
  values: DT = 6.5, E = 0.12, kn3 = 0.7 first order rate constant, f = 0.2, k3 = 0.0484 first order rate constant
  v3 = k3 * Ri - f * kn3 * (E + (1 - E) * (1 - exp(-(t / DT)^3))) * Rs
Component v4
  values: k2_4 = 1e-07 first order rate constant, k4 = 0.001383 first order rate constant
  v4 = k4 * RL * RL - k2_4 * R2L2
Component v5
  values: DT = 6.5, E = 0.12, k5 = 0.35 first order rate constant, f = 0.2
  v5 = f * k5 * (E + (1 - E) * (1 - exp(-(t / DT)^3))) * R2L2
Component v6
  values: DT = 6.5, E = 0.12, k6 = 0.35 first order rate constant
  v6 = k6 * (E + (1 - E) * (1 - exp(-(t / DT)^3))) * R2i
Component v7
  values: k7 = 1 first order rate constant, f = 0.2, kn7 = 0.000347 first order rate constant
  v7 = k7 * f * R2L2 - kn7 * R2_CPP
Component v8
  values: DT = 6.5, E = 0.12, k8 = 0.35 first order rate constant
  v8 = k8 * (E + (1 - E) * (1 - exp(-(t / DT)^3))) * R2_CPP
Component v9
  values: k9 = 12 first order rate constant, K_9 = 6000
  v9 = k9 * 2 * (R2L2 + R2i + R2_CPP) * Shc / (K_9 + Shc)
Component v10
  values: V_10 = 300000 first order rate constant, K_10 = 6000
  v10 = V_10 * ShcP / (K_10 + ShcP)
Component v11
  values: k11 = 0.002 first order rate constant, kn11 = 3.81 first order rate constant
  v11 = k11 * ShcP * GS - kn11 * ShcGS
Component v12
  values: k12 = 0.0163 first order rate constant, kn12 = 10 first order rate constant
  v12 = k12 * RasGDP * ShcGS - kn12 * Ras_ShcGS
Component v13
  values: k_13 = 15 first order rate constant
  v13 = k_13 * Ras_ShcGS
Component v14
  values: k14 = 0.005 first order rate constant, kn14 = 60 first order rate constant
  v14 = k14 * RasGTP * GAP - kn14 * Ras_GAP
Component v15
  values: k15 = 720 first order rate constant
  v15 = k15 * Ras_GAP
Component v16
  values: k16 = 0.0012 first order rate constant, kn16 = 3 first order rate constant
  v16 = k16 * RasGTP * Raf - kn16 * Ras_Raf
Component v17
  values: k17 = 27 first order rate constant
  v17 = k17 * Ras_Raf
Component v18
  values: V_18 = 97000 first order rate constant, K_18 = 6000
  v18 = V_18 * Rafa / (K_18 + Rafa)
Component v19
  values: k19 = 50 first order rate constant, K_19 = 9000
  v19 = Rafa * MEK * k19 / (K_19 + MEK)
Component v20
  values: V_20 = 920000 first order rate constant, K_20 = 600000
  v20 = V_20 * MEKP / (K_20 + MEKP)
Component v21
  values: k21 = 50 first order rate constant, K_21 = 9000
  v21 = Rafa * MEKP * k21 / (K_21 + MEKP)
Component v22
  values: V_22 = 920000 first order rate constant, K_22 = 600000
  v22 = V_22 * MEKPP / (K_22 + MEKPP)
Component v23
  values: k23 = 8.3 first order rate constant, K_23 = 90000
  v23 = k23 * ERK * (MEKP + MEKPP) / (K_23 + ERK)
Component v24
  values: V_24 = 200000 first order rate constant, K_24 = 600000
  v24 = V_24 * ERKP / (K_24 + ERKP)
Component v25
  values: k25 = 8.3 first order rate constant, K_25 = 90000
  v25 = k25 * ERKP * (MEKP + MEKPP) / (K_25 + ERKP)
Component v26
  values: V_26 = 400000 first order rate constant, K_26 = 600000
  v26 = V_26 * ERKPP / (K_26 + ERKPP)
Component v27
  values: k27 = 1.6 first order rate constant, K_27 = 600000
  v27 = ERKPP * ShcGS * k27 / (K_27 + ShcGS)
Component v28
  values: V_28 = 75 first order rate constant, K_28 = 20000
  v28 = V_28 * GSP / (K_28 + GSP)
Component v29
  values: v_1 = 1 first order rate constant
  v29 = v_1
Component v30
  values: k_11 = 0 first order rate constant
  v30 = k_11 * t